Automatic matches of the figure's words to Homo sapiens gene names (unchecked): KPNA2, E2F1, DBF4, JMJD6, MCM10, POLA1, POLA2, PMS2, UGDH

Caption: Hypothetical schematic of the roles of KPNA2 and E2F1 in NSCLC. Nuclear transportation of E2F1 was mediated by KPNA2 through the classical nuclear import pathway. The biological functions of downstream effectors of E2F1 were maintained in cells with normal expression of KPNA2 and E2F1. In NSCLC cells, aberrantly overexpressed KPNA2 or E2F1 triggered dysregulation of downstream effectors of E2F1 and contributed to oncogenesis.
Paper: Quantitative Proteomics Reveals Regulation of Karyopherin Subunit Alpha-2 (KPNA2) and Its Potential Novel Cargo Proteins in Nonsmall Cell Lung Cancer . Chun-I Wang, et al. Mol Cell Proteomics. 2012 Nov;11(11):1105-1122. PMC3494185, Fig. 7
Pathway figure: Hypothetical schematic of the roles of KPNA2 and E2F1 in NSCLC
